A biochemical reaction

Equation
2 Inosine + Oxygen <=> 2 5'-Oxoinosine + 2 H2O

Compounds
- H2O (C00001, H2O)
- Oxygen (C00007, O2)
- Inosine (C00294, C10H12N4O5)
- 5'-Oxoinosine (C01993, C10H10N4O5)

Substrate-product pairs
- Inosine / 5'-Oxoinosine (RC00450)

Name of this reaction: inosine:oxygen 5'-oxidoreductase
KEGG reaction R00055

Enzymes
- nucleoside oxidase (EC 1.1.3.28)

Comment
- the first step of two-step reaction (see R05821, R00055+R05822)
- subsequently R05822

Cross-references
- RHEA: 23039
